Organism: Homo sapiens

Subunits:
Cullin-1 (CUL1, UniProt Q13616). Core component of multiple cullin-RING-based SCF (SKP1-CUL1-F-box protein) E3 ubiquitin-protein ligase complexes, which mediate the ubiquitination of proteins involved in cell cycle progression, signal transduction and transcription. In the SCF complex, serves as a rigid scaffold that organizes the SKP1-F-box protein and RBX1 subunits. May contribute to catalysis through positioning of the substrate and the ubiquitin-conjugating enzyme. The E3 ubiquitin-protein ligase activity of the complex is dependent on the neddylation of the cullin subunit and exchange of the substrate recognition component is mediated by TIP120A/CAND1. The functional specificity of the SCF complex depends on the F-box protein as substrate recognition component. SCF(BTRC) and SCF(FBXW11) direct ubiquitination of CTNNB1 and participate in Wnt signaling. SCF(FBXW11) directs ubiquitination of phosphorylated NFKBIA. SCF(BTRC) directs ubiquitination of NFKBIB, NFKBIE, ATF4, SMAD3, SMAD4, CDC25A, FBXO5 and probably NFKB2. SCF(SKP2) directs ubiquitination of phosphorylated CDKN1B/p27kip and is involved in regulation of G1/S transition. SCF(SKP2) directs ubiquitination of ORC1, CDT1, RBL2, ELF4, CDKN1A, RAG2, FOXO1A, and probably MYC and TAL1. SCF(FBXW7) directs ubiquitination of cyclin E, NOTCH1 released notch intracellular domain (NICD), and probably PSEN1. SCF(FBXW2) directs ubiquitination of GCM1. SCF(FBXO32) directs ubiquitination of MYOD1. SCF(FBXO7) directs ubiquitination of BIRC2 and DLGAP5. SCF(FBXO33) directs ubiquitination of YBX1. SCF(FBXO1) directs ubiquitination of BCL6 and DTL but does not seem to direct ubiquitination of TP53. SCF(BTRC) mediates the ubiquitination of NFKBIA at 'Lys-21' and 'Lys-22'; the degradation frees the associated NFKB1-RELA dimer to translocate into the nucleus and to activate transcription. SCF(CCNF) directs ubiquitination of CCP110. SCF(FBXL3) and SCF(FBXL21) direct ubiquitination of CRY1 and CRY2. SCF(FBXO9) direct ubiquitination of TTI1 and TELO2. SCF(FBXO10) directs ubiquitination of BCL2.
F-box/WD repeat-containing protein 7 (FBXW7, UniProt Q969H0). Substrate recognition component of an SCF (SKP1-CUL1-F-box protein) E3 ubiquitin-protein ligase complex which mediates the ubiquitination and subsequent proteasomal degradation of target proteins. Recognizes and binds phosphorylated sites/phosphodegrons within target proteins and thereafter bring them to the SCF complex for ubiquitination (PubMed:17434132). Identified substrates include cyclin-E (CCNE1 or CCNE2), JUN, MYC, NOTCH1 released notch intracellular domain (NICD), and probably PSEN1 (PubMed:11565034, PubMed:12354302, PubMed:11585921, PubMed:15103331, PubMed:14739463, PubMed:17558397, PubMed:17873522, PubMed:22608923). Acts as a negative regulator of JNK signaling by binding to phosphorylated JUN and promoting its ubiquitination and subsequent degradation (PubMed:14739463).
E3 ubiquitin-protein ligase RBX1 (RBX1, UniProt P62877), EC 6.3.2.-. E3 ubiquitin ligase component of multiple cullin-RING-based E3 ubiquitin-protein ligase complexes which mediate the ubiquitination and subsequent proteasomal degradation of target proteins, including proteins involved in cell cycle progression, signal transduction, transcription and transcription-coupled nucleotide excision repair. The functional specificity of the E3 ubiquitin-protein ligase complexes depends on the variable substrate recognition components. As a component of the CSA complex promotes the ubiquitination of ERCC6 resulting in proteasomal degradation. Through the RING-type zinc finger, seems to recruit the E2 ubiquitination enzyme, like CDC34, to the complex and brings it into close proximity to the substrate. Probably also stimulates CDC34 autoubiquitination. May be required for histone H3 and histone H4 ubiquitination in response to ultraviolet and for subsequent DNA repair. Promotes the neddylation of CUL1, CUL2, CUL4 and CUL4 via its interaction with UBE2M. Involved in the ubiquitination of KEAP1, ENC1 and KLHL41. In concert with ATF2 and CUL3, promotes degradation of KAT5 thereby attenuating its ability to acetylate and activate ATM.
S-phase kinase-associated protein 1 (SKP1, UniProt P63208). Essential component of the SCF (SKP1-CUL1-F-box protein) ubiquitin ligase complex, which mediates the ubiquitination of proteins involved in cell cycle progression, signal transduction and transcription. In the SCF complex, serves as an adapter that links the F-box protein to CUL1. The functional specificity of the SCF complex depends on the F-box protein as substrate recognition component. SCF(BTRC) and SCF(FBXW11) direct ubiquitination of CTNNB1 and participate in Wnt signaling. SCF(FBXW11) directs ubiquitination of phosphorylated NFKBIA. SCF(BTRC) directs ubiquitination of NFKBIB, NFKBIE, ATF4, SMAD3, SMAD4, CDC25A, FBXO5 and probably NFKB2. SCF(SKP2) directs ubiquitination of phosphorylated CDKN1B/p27kip and is involved in regulation of G1/S transition. SCF(SKP2) directs ubiquitination of ORC1, CDT1, RBL2, ELF4, CDKN1A, RAG2, FOXO1A, and probably MYC and TAL1. SCF(FBXW7) directs ubiquitination of cyclin E, NOTCH1 released notch intracellular domain (NICD), and probably PSEN1. SCF(FBXW2) directs ubiquitination of GCM1. SCF(FBXO32) directs ubiquitination of MYOD1. SCF(FBXO7) directs ubiquitination of BIRC2 and DLGAP5. SCF(FBXO33) directs ubiquitination of YBX1. SCF(FBXO11) directs ubiquitination of BCL6 and DTL but does not seem to direct ubiquitination of TP53. SCF(BTRC) mediates the ubiquitination of NFKBIA at 'Lys-21' and 'Lys-22'; the degradation frees the associated NFKB1-RELA dimer to translocate into the nucleus and to activate transcription. SCF(CCNF) directs ubiquitination of CCP110. SCF(FBXL3) and SCF(FBXL21) direct ubiquitination of CRY1 and CRY2. SCF(FBXO9) direct ubiquitination of TTI1 and TELO2. SCF(FBXO10) direct ubiquitination of BCL2.

Enzyme or complex: Ubiquitin E3 ligase (FBXW7, CUL1, SKP1A, RBX1)